Pathway: L-arginine biosynthesis
Organism: Chlorobaculum tepidum (strain ATCC 49652 / DSM 12025 / NBRC 103806 / TLS) (Chlorobium tepidum)

Class: Amino-acid biosynthesis

Regulator: Arginine repressor, gene argR (CT1113), UniProt Q8KDE1
  Location: Cytoplasm
  Function: Regulates arginine biosynthesis genes.

Sub-pathway: L-ornithine and N-acetyl-L-glutamate from L-glutamate and N(2)-acetyl-L-ornithine (cyclic)
Step 1 of 1: Arginine biosynthesis bifunctional protein ArgJ, gene argJ (CT1110), UniProt P59611, EC 2.3.1.35, 2.3.1.1
  N(2)-acetyl-L-ornithine + L-glutamate = N-acetyl-L-glutamate + L-ornithine [RHEA:15349]
  L-glutamate + acetyl-CoA = N-acetyl-L-glutamate + CoA + H(+) [RHEA:24292]
  Location: Cytoplasm
  Function: Catalyzes two activities which are involved in the cyclic version of arginine biosynthesis: the synthesis of N-acetylglutamate from glutamate and acetyl-CoA as the acetyl donor, and of ornithine by transacetylation between N(2)-acetylornithine and glutamate.
  Evidence for the pathway: by sequence model

Sub-pathway: N(2)-acetyl-L-ornithine from L-glutamate
Step 1 of 4: Arginine biosynthesis bifunctional protein ArgJ, gene argJ (CT1110), UniProt P59611, EC 2.3.1.35, 2.3.1.1
  N(2)-acetyl-L-ornithine + L-glutamate = N-acetyl-L-glutamate + L-ornithine [RHEA:15349]
  L-glutamate + acetyl-CoA = N-acetyl-L-glutamate + CoA + H(+) [RHEA:24292]
  Location: Cytoplasm
  Function: Catalyzes two activities which are involved in the cyclic version of arginine biosynthesis: the synthesis of N-acetylglutamate from glutamate and acetyl-CoA as the acetyl donor, and of ornithine by transacetylation between N(2)-acetylornithine and glutamate.
  Evidence for the pathway: by sequence model
Step 2 of 4: Acetylglutamate kinase, gene argB (CT1111), UniProt P59297, EC 2.7.2.8
  N-acetyl-L-glutamate + ATP = N-acetyl-L-glutamyl 5-phosphate + ADP [RHEA:14629]
  Location: Cytoplasm
  Function: Catalyzes the ATP-dependent phosphorylation of N-acetyl-L-glutamate.
  Evidence for the pathway: by sequence model
Step 3 of 4: N-acetyl-gamma-glutamyl-phosphate reductase, gene argC (CT1109), UniProt Q8KDE3, EC 1.2.1.38
  N-acetyl-L-glutamate 5-semialdehyde + phosphate + NADP(+) = N-acetyl-L-glutamyl 5-phosphate + NADPH + H(+) [RHEA:21588]
  Location: Cytoplasm
  Function: Catalyzes the NADPH-dependent reduction of N-acetyl-5-glutamyl phosphate to yield N-acetyl-L-glutamate 5-semialdehyde.
  Evidence for the pathway: by sequence model
Step 4 of 4: Acetylornithine aminotransferase, gene argD (CT0367), UniProt P59316, EC 2.6.1.11
  N(2)-acetyl-L-ornithine + 2-oxoglutarate = N-acetyl-L-glutamate 5-semialdehyde + L-glutamate [RHEA:18049]
  Cofactors: pyridoxal 5'-phosphate
  Location: Cytoplasm
  Evidence for the pathway: by sequence model

Sub-pathway: carbamoyl phosphate from bicarbonate
Step 1 of 1: Carbamoyl phosphate synthase small chain, gene carA (CT0066), UniProt Q8KGA2, EC 6.3.5.5
  hydrogencarbonate + L-glutamine + 2 ATP + H2O = carbamoyl phosphate + L-glutamate + 2 ADP + phosphate + 2 H(+) [RHEA:18633]
  L-glutamine + H2O = L-glutamate + NH4(+) [RHEA:15889]
  Evidence for the pathway: by sequence model

Sub-pathway: L-arginine from L-ornithine and carbamoyl phosphate
Step 1 of 3: Ornithine carbamoyltransferase, gene argF (CT1112), UniProt Q8KDE2, EC 2.1.3.3
  carbamoyl phosphate + L-ornithine = L-citrulline + phosphate + H(+) [RHEA:19513]
  Location: Cytoplasm
  Function: Reversibly catalyzes the transfer of the carbamoyl group from carbamoyl phosphate (CP) to the N(epsilon) atom of ornithine (ORN) to produce L-citrulline.
  Evidence for the pathway: by sequence model
Step 2 of 3: Argininosuccinate synthase, gene argG (CT1114), UniProt Q8KDE0, EC 6.3.4.5
  L-citrulline + L-aspartate + ATP = 2-(N(omega)-L-arginino)succinate + AMP + diphosphate + H(+) [RHEA:10932]
  Location: Cytoplasm
  Evidence for the pathway: by sequence model
Step 3 of 3: Argininosuccinate lyase, gene argH (CT1055), UniProt Q8KDJ5, EC 4.3.2.1
  2-(N(omega)-L-arginino)succinate = fumarate + L-arginine [RHEA:24020]
  Location: Cytoplasm
  Evidence for the pathway: by sequence model
